Other reactions (pathway) (part 9 of 10)

ModelSEED model template for Gram-positive bacteria, version 7. Each reaction is followed by the functional roles that bring it into a model.

NADPH + O2 + H+ + Cholesterol => H2O + NADP + Cholesterol-5alpha,6alpha-epoxide (rxn11556; conditional)
O2 + D-Arabinono-1,4-lactone => H2O2 + H+ + Dehydro-D-arabinono-1,4-lactone (rxn11561; conditional)
beta-Carotene <=> Lycopene (rxn11573; gapfilling)
UDP-L-rhamnose + Flavonol 3-O-D-glucoside <=> UDP + Flavonol 3-O-rutinoside (rxn11579; conditional)
dATP + Depurinated DNA <=> Deoxyribose triphosphate + DNA adenine (rxn11580; conditional)
L-Glutamine + D-Glutamyl-peptide <=> NH3 + 5-L-Glutamyl-D-glutamyl-peptide (rxn11585; conditional)
Acetyl-CoA + N-Hydroxyarylamine => CoA + N-(Acetyloxy)benzenamine (rxn11588; conditional)
NAD + 2-Dehydro-3-deoxy-D-xylonate <=> NADH + H+ + 5-Hydroxy-2,4-dioxopentanoate (rxn11600; gapfilling)
H+ + Methanol + 5-Hydroxybenzimidazolylcob(I)amide <=> H2O + Co-Methyl-Co-5-hydroxybenzimidazolylcobamide (rxn11601; conditional)
UDP-N-acetylglucosamine + beta-D-Galactosyl-1,3-(N-acetyl-beta-D-glucosaminyl-1,6)-N-acetyl-D- galactosaminyl-R <=> UDP + N-Acetyl-beta-D-glucosaminyl-1,3-beta-D-galactosyl-1,3-(N-acetyl- beta-D-glucosaminyl-1,6)-N-acetyl-D-galactosaminyl-R (rxn11613; conditional)
NADPH + O2 + H+ + 19-Hydroxyandrostenedione => 2 H2O + NADP + 19-Oxoandrostendione (rxn11616; gapfilling)
H2O + 5,6beta-Epoxy-5beta-cholestane <=> 5alpha-Cholestan-5alpha,6beta-diol (rxn11622; conditional)
H2O + 5,6alpha-Epoxy-5alpha-cholestane <=> 5alpha-Cholestan-5alpha,6beta-diol (rxn11623; conditional)
H2O + 2 O2 + Adenosine => 2 H2O2 + H+ + 9-Riburonosyladenine (rxn11659; conditional)
H2O + O2 + 5'-Dehydroadenosine => H2O2 + H+ + 9-Riburonosyladenine (rxn11660; conditional)
NADH + O2 + 3beta-Hydroxy-4beta-methyl-5alpha-cholest-7-ene-4alpha-carbaldehyde => H2O + NAD + 3beta-Hydroxy-4beta-methyl-5alpha-cholest-7-ene-4alpha-carboxylate (rxn11661; conditional)
O2 + 2 5'-Oxoinosine => 2 H+ + 2 9-Riburonosylhypoxanthine (rxn11662; conditional)
H2O + NH3 + Acetylphosphate + trdox => Phosphate + Glycine + H+ + trdrd (rxn11676; conditional)
  requires: Glycine reductase component B beta subunit (EC 1.21.4.2) AND Glycine reductase component B gamma subunit (EC 1.21.4.2) AND Glycine reductase component B alpha subunit (EC 1.21.4.2)
H2O + Methanamine + Acetylphosphate + trdox => Phosphate + H+ + Sarcosine + trdrd (rxn11677; conditional)
H2O + Acetylphosphate + (CH3)3N + trdox => Phosphate + H+ + BET + trdrd (rxn11678; conditional)
dGTP + Depurinated DNA <=> Deoxyribose triphosphate + DNA containing guanine (rxn11679; conditional)
D-Threonine <=> Glycine + Acetaldehyde (rxn11729; conditional)
ATP + 2-Oxoglutarate + H2CO3 => ADP + Phosphate + H+ + Oxalosuccinate (rxn11735; conditional)
NADPH + O2 + H+ + Androstenedione => H2O + NADP + Testololactone (rxn11739; conditional)
NADPH + O2 + 17alpha-Hydroxyprogesterone => H2O + NADP + Acetate + Androstenedione (rxn11740; conditional)
Squalene 2,3-oxide <=> Euphol (rxn11887; gapfilling)
0.000129 lipopolysaccharide (Ecoli) + 0.000505 Peptidoglycan polymer (n subunits) <=> 0.000505 Peptidoglycan polymer (n-1 subunits) + Gram negative cell wall (rxn11922; gapfilling)
1.25e-05 tcam + 0.000168 Peptidoglycan polymer (n subunits) + 1.99e-05 glycerol teichoic acid (n=45), linked, unsubstituted + 1.44e-05 glycerol teichoic acid (n=45), linked, D-ala substituted + 1.07e-05 glycerol teichoic acid (n=45), linked, glucose substituted + 0.167 Lipoteichoic acid content <=> 0.000213 Peptidoglycan polymer (n-1 subunits) + Gram positive cell wall (rxn11923; gapfilling)
H2O + Pyrroloquinoline-quinone + Betaine aldehyde <=> H+ + BET + PQQH2 (rxn11931; gapfilling)
FAD + H+ + Glycolate <=> Glyoxalate + FADH2 (rxn11933; gapfilling)
Pyrroloquinoline-quinone + Choline <=> Betaine aldehyde + PQQH2 (rxn11935; gapfilling)
2-Oxoglutarate + D-Lysine <=> L-Glutamate + 2-Oxo-6-aminocaproate (rxn11943; conditional)
O2 + 2 PQQH2 => 2 H2O + 2 Pyrroloquinoline-quinone (rxn11945; gapfilling)
UDP-glucose + H+ + Indoleacetate <=> UDP + Indole-3-acetyl-beta-1-D-glucoside (rxn11976; gapfilling)
Acetyl-CoA + Histone-L-lysine => CoA + Acetylhistone (rxn11984; conditional)
NADPH + O2 + H+ + p-Cresol => H2O + NADP + 4-Methylcatechol (rxn11985; conditional)
6-Hydroxyhexan-6-olide <=> H+ + 6-Oxohexanoate (rxn12004; gapfilling)
Acetyl-CoA + 2 H+ + Corrinoid <=> CoA + CO + Methylcorrinoid (rxn12080; conditional)
  requires: CO dehydrogenase/acetyl-CoA synthase, acetyl-CoA synthase subunit (EC 2.3.1.169)
NADPH + H+ + H2 + 2 Cinchoninone => NADP + Cinchonine + Cinchonidine (rxn12136; gapfilling)
NADPH + H+ + H2 + 2 Quinidinone => NADP + Quinine + Quinidine (rxn12137; gapfilling)
D-Glucose + H+ + Phosphoramidate <=> NH3 + Glucose-1-phosphate (rxn12157; conditional)
ADP + Glucose-1-phosphate => Phosphate + ADPglucose (rxn12158; conditional)
Acetyl-CoA + L-Menthol => CoA + Menthyl acetate (rxn12171; conditional)
Acetyl-CoA + (+)-Neomenthol => CoA + Neomenthyl acetate (rxn12172; conditional)
Acetyl-CoA + d-Borneol => CoA + Bornyl acetate (rxn12173; conditional)
H2O + D-fructose-1-phosphate => Phosphate + D-Fructose (rxn12188; conditional)
L-Malate + Q <=> Oxaloacetate + QH2 (rxn12196; gapfilling)
D-Glucose + Pyrroloquinoline-quinone <=> Gluconolactone + PQQH2 (rxn12200; gapfilling)
FADH2 + Q <=> FAD + H+ + QH2 (rxn12212; gapfilling)
NADH + L-Serine + H+ + Tetrahydropteroyltri-L-glutamate <=> H2O + NAD + Glycine + 5-Methyltetrahydropteroyltri-L-glutamate (rxn12215; gapfilling)
2 ATP + 2 L-Glutamate + Tetrahydrofolate => 2 ADP + 2 Phosphate + 2 H+ + Tetrahydropteroyltri-L-glutamate (rxn12216; gapfilling)
Formaldehyde + Tetrahydrofolate <=> H2O + 5-10-Methylenetetrahydrofolate (rxn12217; gapfilling)
FAD + 3,4-dihydroxyphenylpropionyl-coa <=> Caffeoyl-CoA + FADH2 (rxn12228; gapfilling)
H2O + propane amide <=> NH3 + Propionate (rxn12230; gapfilling)
O2 + 1-Octanal + FMNH2 => H2O + FMN + 2 H+ + octanoate (rxn12232; gapfilling)
H2O + NAD + 1-Octanal <=> NADH + 2 H+ + octanoate (rxn12234; gapfilling)
H2O + benzylacetate <=> Acetate + H+ + Phenylcarbinol (rxn12237; gapfilling)
NAD + 4-Hydroxy-benzylalcohol <=> NADH + H+ + p-Hydroxybenzaldehyde (rxn12239; gapfilling)
H2O + H+ + Caffeoyl-CoA <=> 3,4-dihydroxyphenyl-beta-hydroxypropionyl-coa (rxn12241; gapfilling)
4-hydroxyphenyl-beta-hydroxypropionyl-coa <=> Acetyl-CoA + H+ + p-Hydroxybenzaldehyde (rxn12248; gapfilling)
FAD + 2 H+ + Pimeloyl-CoA <=> FADH2 + 6-Carboxyhex-2-enoyl-CoA (rxn12249; gapfilling)
FAD + H+ + Glutaryl-CoA <=> FADH2 + Glutaconyl-1-CoA (rxn12264; gapfilling)
ATP + CoA + Valerate => PPi + AMP + Pentanoyl-CoA (rxn12287; gapfilling)
ATP + CoA + Hexanoate => PPi + AMP + H+ + Hexanoyl-CoA (rxn12288; gapfilling)
FAD + H+ + D-Lactate <=> Pyruvate + FADH2 (rxn12293; gapfilling)
L-Lactate + Q <=> Pyruvate + QH2 (rxn12294; gapfilling)
Q + tricarballylate <=> cis-Aconitate + QH2 (rxn12302; gapfilling)
UDP-glucose + beta-D-Glucose 6-phosphate <=> UDP + Trehalose 6-phosphate (rxn12303; gapfilling)
NADPH + H+ + Palmitoyl-CoA => NADP + CoA + Hexadecanal (rxn12352; gapfilling)
Nitrate + Ubiquinol-8 <=> H2O + Nitrite + Ubiquinone-8 (rxn12498; gapfilling)
S-Adenosyl-L-methionine + L-Glutamine <=> S-Adenosyl-homocysteine + H+ + N5-Methyl-L-glutamine (rxn12661; gapfilling)
Pyruvate + L-Arginine <=> L-Alanine + 2-Oxoarginine (rxn12670; gapfilling)
H2O + Caffeoyl-CoA <=> Acetyl-CoA + H+ + Protocatechualdehyde (rxn12674; gapfilling)
H2O + Feruloyl-CoA <=> Acetyl-CoA + Vanillin (rxn12677; gapfilling)
mucolactone <=> 3-oxoadipate-enol-lactone (rxn12679; gapfilling)
H2O + NAD + Protocatechualdehyde <=> NADH + H+ + Protocatechuate (rxn12681; gapfilling)
O2 + Gallate => 2 H+ + 4-oxalomesaconate (keto form) (rxn12706; gapfilling)
4-oxalcitromalate <=> Pyruvate + Oxaloacetate (rxn12707; gapfilling)
H2O + 4-Carboxy-2-hydroxyhexa-2,4-dienedioate <=> 4-oxalcitromalate (rxn12708; gapfilling)
4-oxalomesaconate (keto form) <=> 4-Carboxy-2-hydroxyhexa-2,4-dienedioate (rxn12709; gapfilling)
H2O + FAD + H+ + Dimethylglycine <=> Formaldehyde + Sarcosine + FADH2 (rxn12739; gapfilling)
2-Oxoglutarate + Cadaverine <=> H2O + L-Glutamate + Piperideine (rxn12741; gapfilling)
2 H2O + NAD + Piperideine <=> NADH + 2 H+ + 5-Aminopentanoate (rxn12742; gapfilling)
2-Oxoglutarate + D-Lysine <=> D-Glutamate + 2-Oxo-6-aminocaproate (rxn12743; gapfilling)
Pyruvate + D-Lysine <=> D-Alanine + 2-Oxo-6-aminocaproate (rxn12744; gapfilling)
3-Oxoadipyl-CoA + H2 => 5 H+ + (3S)-3-Hydroxyadipyl-CoA (rxn12773; gapfilling)
NAD + CoA + 2-Oxobutyrate <=> NADH + CO2 + Propionyl-CoA (rxn12777; gapfilling)
H2O + ATP + 2 NAD + H2S + Dethiobiotin => 2 NADH + PPi + AMP + 3 H+ + BIOT (rxn12868; gapfilling)
2 H2O + 2 ATP + CO2 + L-Glutamine => 2 ADP + Phosphate + L-Glutamate + 3 H+ + Carbamoylphosphate (rxn12881; gapfilling)
2 Cytochrome c3+ + Lactate <=> Pyruvate + 2 H+ + 2 Cytochrome c2+ (rxn12893; gapfilling)
H2O + ATP + CO2 + Urea => ADP + Phosphate + 2 H+ + Allophanate (rxn12897; gapfilling)
NADPH + O2 + 5,7,24(28)-Ergostatrienol => 2 H2O + NADP + 5,7,22,24(28)-Ergostatetraenol (rxn12919; gapfilling)
CoA + Decanoyl-ACP <=> Decanoyl-CoA + ACP (rxn12931; gapfilling)
CoA + Dodecanoyl-ACP <=> Lauroyl-CoA + ACP (rxn12933; gapfilling)
H2O + (R)-S-Lactoylglutathione <=> GSH + H+ + Lactate (rxn12983; gapfilling)
ATP + beta-D-Glucose => ADP + H+ + D-glucose-6-phosphate (rxn12995; gapfilling)
6 ATP + L-Inositol => 6 ADP + Phytate (rxn13012; gapfilling)
NADH + alpha-D-Glutamyl phosphate => NAD + Phosphate + L-Glutamate5-semialdehyde (rxn13071; gapfilling)
NADPH + alpha-D-Glutamyl phosphate => NADP + Phosphate + L-Glutamate5-semialdehyde (rxn13072; gapfilling)
3 H2O + GTP => 3 Phosphate + 3 H+ + Guanosine (rxn13139; gapfilling)
3 H2O + dGTP => 3 Phosphate + 3 H+ + Deoxyguanosine (rxn13140; gapfilling)
H2O + NAD + L-Threonine <=> NADH + Acetate + Glycine + 2 H+ (rxn13143; gapfilling)
H2O + Pyruvate + H+ + Glyceraldehyde3-phosphate => Phosphate + CO2 + 1-Deoxy-D-xylulose (rxn13147; gapfilling)
2 O2 + 2 CoA + 2 CO2 + Pimeloyl-CoA => 2 H2O + 2 H+ + 3 Malonyl-CoA (rxn13149; gapfilling)
2 H2O + ATP + 10-Formyltetrahydrofolate => O2 + ADP + Phosphate + H+ + 5-Methyltetrahydrofolate (rxn13150; gapfilling)
H2O + 3-Hydroxykynurenine <=> L-Alanine + H+ + 3-Hydroxyanthranilate (rxn13182; gapfilling)
S-Adenosyl-L-methionine + 3-Isopropylmalate <=> S-Adenosyl-homocysteine + 3-isopropylmalate-methyl-ester (rxn13200; gapfilling)
H+ + 3-Methyl-2-oxobutanoate => CO2 + 2-methylpropanal (rxn13203; gapfilling)
H+ + 4MOP => CO2 + 3-Methylbutanal (rxn13209; gapfilling)
2 Acetaldehyde <=> ACTN (rxn13211; gapfilling)
H2O + Isoamyl acetate <=> Acetate + H+ + Isoamyl alcohol (rxn13215; gapfilling)
H2O + isobutyl acetate <=> Acetate + H+ + Isobutyl alcohol (rxn13216; gapfilling)
NADH + H+ + 2-Methylbutanal <=> NAD + 2-methyl-1-butanol (rxn13222; gapfilling)
NADPH + H+ + 2-Methylbutanal <=> NADP + 2-methyl-1-butanol (rxn13223; gapfilling)
NADH + H+ + 2-methylpropanal <=> NAD + Isobutyl alcohol (rxn13224; gapfilling)
NADPH + H+ + 2-methylpropanal <=> NADP + Isobutyl alcohol (rxn13225; gapfilling)
NADPH + H+ + alpha-Tolualdehyde <=> NADP + 2-phenylethanol (rxn13226; gapfilling)
NADH + O2 + 5,7,24(28)-Ergostatrienol => 2 H2O + NAD + 5,7,22,24(28)-Ergostatetraenol (rxn13234; gapfilling)
NADPH + H+ + 2 N-Formyl-L-tyrosine <=> NADP + N,N-bisformyl-dityrosine (rxn13363; gapfilling)
Acetyl-CoA + Isoamyl alcohol => CoA + Isoamyl acetate (rxn13368; gapfilling)
Acetyl-CoA + 2-methyl-1-butanol => CoA + 2-methylbutyl acetate (rxn13369; gapfilling)
Acetyl-CoA + Isobutyl alcohol => CoA + isobutyl acetate (rxn13370; gapfilling)
Acetyl-CoA + 2-phenylethanol => CoA + Phenethyl acetate (rxn13371; gapfilling)
ATP + Phytate => ADP + 5-PP-InsP5 (rxn13385; conditional)
Pyruvate + H+ + Acetaldehyde => CO2 + ACTN (rxn13394; gapfilling)
NADH + O2 + H+ + Supraene => H2O + NAD + Squalene 2,3-oxide (rxn13399; gapfilling)
L-Tyrosine + 10-Formyltetrahydrofolate <=> H+ + Tetrahydrofolate + N-Formyl-L-tyrosine (rxn13410; gapfilling)
NAD + 3-Hydroxy-2-methyl-butyryl-CoA <=> NADH + 2 H+ + 2-Methylacetoacetyl-CoA (rxn13419; gapfilling)
H2O + H+ + Crotonyl-CoA <=> 3-Hydroxybutyryl-CoA (rxn13420; gapfilling)
NAD + 3-Hydroxybutyryl-CoA <=> NADH + 2 H+ + Acetoacetyl-CoA (rxn13421; gapfilling)
NAD + 3-Hydroxyisobutyrate <=> NADH + H+ + R-Methylmalonate-semialdehyde (rxn13422; gapfilling)
CO2 + Hexacosanoyl-CoA <=> H+ + carboxy hexacosanoyl-CoA (rxn13423; gapfilling)
H2O + Methyl-isoaconitate <=> Methylisocitrate (rxn13424; gapfilling)
H+ + 1-hexadecanoyl-sn-glycerol 3-phosphate + 10methyl stearyoyl-ACP => ACP + 1-2-sn-glycerol-3-phosphate-C16-C19 (rxn13425; gapfilling)
H+ + 1-Acyl-sn-glycerol 3-phosphate (branched C19:0) + 10methyl stearyoyl-ACP => ACP + 1-2-sn-glycerol-3-phosphate-C19-C19 (rxn13426; gapfilling)
Acetyl-CoA + H+ + Butyrate <=> Acetate + Butyrate-Coa (rxn13427; gapfilling)
NAD + Butyrate-Coa <=> NADH + 2 H+ + Crotonyl-CoA (rxn13429; gapfilling)
H2O + cdp diacylglycerol (C16:0, C19:0) <=> CMP + H+ + 1-2-sn-glycerol-3-phosphate-C16-C19 (rxn13430; gapfilling)
H2O + cdp diacylglycerol (C19:0, C19:0) <=> CMP + H+ + 1-2-sn-glycerol-3-phosphate-C19-C19 (rxn13431; gapfilling)
NADPH + H+ + Malonyl-acyl-carrierprotein- + docosanoyl-ACP => H2O + NADP + CO2 + ACP + cis-21-tetracosanoyl-ACP (rxn13432; gapfilling)
NADPH + H+ + Malonyl-acyl-carrierprotein- + eicosanoyl-ACP => H2O + NADP + CO2 + ACP + cis-19-docosanoyl-ACP (rxn13433; gapfilling)
NADPH + H+ + Malonyl-acyl-carrierprotein- + cis-21-C38oyl-ACP => H2O + NADP + CO2 + ACP + cis-21-cis-37--C38oyl-ACP (rxn13434; gapfilling)
NADPH + H+ + Malonyl-acyl-carrierprotein- + cis-19-C40oyl-ACP => H2O + NADP + CO2 + ACP + cis-19-cis-39-C42oyl-ACP (rxn13435; gapfilling)
NADPH + H+ + Malonyl-acyl-carrierprotein- + cis-19-C42oyl-ACP => H2O + NADP + CO2 + ACP + cis-19-cis-41-C44oyl-ACP (rxn13436; gapfilling)
NADPH + H+ + Malonyl-acyl-carrierprotein- + cis-C38oyl-ACP => H2O + NADP + CO2 + ACP + cis-19-cis-37-C38oyl-ACP (rxn13437; gapfilling)
L-Inositol + CDP-1,2-dihexadecanoylglycerol <=> CMP + H+ + phosphatidyl-1D-myo-inositol-C160 (rxn13438; gapfilling)
2 S-Adenosyl-L-methionine + cis-21-cis-37--C52oyl-ACP <=> 2 S-Adenosyl-homocysteine + 2 H+ + alpha-meroacyl-1-ACP-2-cyclopropane-rings (rxn13441; gapfilling)
S-Adenosyl-L-methionine + cis-21-cis-37--C52oyl-ACP <=> S-Adenosyl-homocysteine + H+ + alpha-meroacyl-3-ACP-2-cyclopropane-rings (rxn13442; gapfilling)
S-Adenosyl-L-methionine + keto-meroacid-3-ACP <=> S-Adenosyl-homocysteine + H+ + cis-cyclopropane-keto-meroacid-1-ACP (rxn13443; gapfilling)
S-Adenosyl-L-methionine + cis-37-C58oyl-ACP <=> S-Adenosyl-homocysteine + H+ + cis-cyclopropane-methoxy-meroacid-1-ACP (rxn13444; gapfilling)
S-Adenosyl-L-methionine + 19-keto-cis-39-C59oyl-ACP <=> S-Adenosyl-homocysteine + H+ + trans-cyclopropane-keto-meroacid-1-ACP (rxn13445; gapfilling)
S-Adenosyl-L-methionine + cis-37-C60oyl-ACP <=> S-Adenosyl-homocysteine + H+ + trans-cyclopropane-methoxy-meroacid-1-ACP (rxn13446; gapfilling)
CTP + 1-2-sn-glycerol-3-phosphate-C16-C19 => PPi + H+ + cdp diacylglycerol (C16:0, C19:0) (rxn13447; gapfilling)
CTP + 1-2-sn-glycerol-3-phosphate-C19-C19 => PPi + H+ + cdp diacylglycerol (C19:0, C19:0) (rxn13448; gapfilling)
NADH + NADPH + 2 H+ + Malonyl-acyl-carrierprotein- + eicosanoyl-ACP => H2O + NAD + NADP + CO2 + ACP + docosanoyl-ACP (rxn13451; gapfilling)
9 NADH + 9 NADPH + 18 H+ + 9 Malonyl-acyl-carrierprotein- + cis-19-docosanoyl-ACP => 9 H2O + 9 NAD + 9 NADP + 9 CO2 + 9 ACP + cis-19-C40oyl-ACP (rxn13452; gapfilling)
10 NADH + 10 NADPH + 20 H+ + 10 Malonyl-acyl-carrierprotein- + cis-19-docosanoyl-ACP => 10 H2O + 10 NAD + 10 NADP + 10 CO2 + 10 ACP + cis-19-C42oyl-ACP (rxn13453; gapfilling)
8 NADH + 8 NADPH + 16 H+ + 8 Malonyl-acyl-carrierprotein- + cis-19-docosanoyl-ACP => 8 H2O + 8 NAD + 8 NADP + 8 CO2 + 8 ACP + cis-C38oyl-ACP (rxn13454; gapfilling)
7 NADH + 7 NADPH + 14 H+ + 7 Malonyl-acyl-carrierprotein- + cis-21-tetracosanoyl-ACP => 7 H2O + 7 NAD + 7 NADP + 7 CO2 + 7 ACP + cis-21-C38oyl-ACP (rxn13455; gapfilling)
7 NADH + 7 NADPH + 14 H+ + 7 Malonyl-acyl-carrierprotein- + cis-19-cis-39-C42oyl-ACP => 7 H2O + 7 NAD + 7 NADP + 7 CO2 + 7 ACP + cis-19-cis-39-C56oyl-ACP (rxn13456; gapfilling)
6 NADH + 6 NADPH + 12 H+ + 6 Malonyl-acyl-carrierprotein- + cis-19-cis-41-C44oyl-ACP => 6 H2O + 6 NAD + 6 NADP + 6 CO2 + 6 ACP + cis-19-cis-41-C56oyl-ACP (rxn13457; gapfilling)
8 NADH + 8 NADPH + 16 H+ + 8 Malonyl-acyl-carrierprotein- + cis-19-cis-37-C38oyl-ACP => 8 H2O + 8 NAD + 8 NADP + 8 CO2 + 8 ACP + cis-19-cis-37-C56oyl-ACP (rxn13458; gapfilling)
6 NADH + 6 NADPH + 12 H+ + 6 Malonyl-acyl-carrierprotein- + cis-21-cis-37--C38oyl-ACP => 6 H2O + 6 NAD + 6 NADP + 6 CO2 + 6 ACP + cis-21-cis-37--C52oyl-ACP (rxn13459; gapfilling)
8 NADH + 8 NADPH + 16 H+ + 8 Malonyl-acyl-carrierprotein- + cis-19-cis-39-C42oyl-ACP => 8 H2O + 8 NAD + 8 NADP + 8 CO2 + 8 ACP + cis-19-cis-39-C58oyl-ACP (rxn13460; gapfilling)
9 NADH + 9 NADPH + 18 H+ + 9 Malonyl-acyl-carrierprotein- + cis-19-cis-37-C38oyl-ACP => 9 H2O + 9 NAD + 9 NADP + 9 CO2 + 9 ACP + cis-19-cis-37-C58oyl-ACP (rxn13461; gapfilling)
AMP + 2 H+ + alpha-meroacyl-1-ACP-2-cyclopropane-rings => ACP + alpha-meroacyl-1-AMP (rxn13462; gapfilling)
AMP + 2 H+ + cis-39-C58oyl-ACP => ACP + cis-39-C58oyl-AMP (rxn13463; gapfilling)
AMP + 2 H+ + alpha-meroacyl-3-ACP-2-cyclopropane-rings => ACP + alpha-meroacyl-3-AMP (rxn13464; gapfilling)
AMP + 2 H+ + cis-cyclopropane-methoxy-meroacid-1-ACP => ACP + cis-cyclopropane-methoxy-meroacid-1-AMP (rxn13465; gapfilling)
AMP + 2 H+ + trans-cyclopropane-methoxy-meroacid-1-ACP => ACP + trans-cyclopropane-methoxy-meroacid-1-AMP (rxn13466; gapfilling)
AMP + 2 H+ + keto-meroacid-3-ACP => ACP + keto-meroacid-3-AMP (rxn13467; gapfilling)
AMP + 2 H+ + cis-cyclopropane-keto-meroacid-1-ACP => ACP + cis-cyclopropane-keto-meroacid-1-AMP (rxn13468; gapfilling)
AMP + 2 H+ + trans-cyclopropane-keto-meroacid-1-ACP => ACP + trans-cyclopropane-keto-meroacid-1-AMP (rxn13469; gapfilling)
AMP + 2 H+ + keto-meroacid-2-ACP => ACP + keto-meroacid-2-AMP (rxn13470; gapfilling)
AMP + 2 H+ + methoxy-meroacyl-ACP-2 => ACP + methoxy-meroacyl-AMP-2 (rxn13471; gapfilling)
2 NADPH + 3 H+ + D-methylmalonyl-CoA + tri-methyl behenic acid => H2O + 2 NADP + CoA + CO2 + tetra-methyl-lignoceric-acid (rxn13473; gapfilling)
2 NADPH + 3 H+ + D-methylmalonyl-CoA + tetra-methyl-lignoceric-acid => H2O + 2 NADP + CoA + CO2 + penta-methyl hexacosanoate (rxn13474; gapfilling)
2 NADPH + 3 H+ + D-methylmalonyl-CoA + di-methyl behenic acid => H2O + 2 NADP + CoA + CO2 + tri-methyl-lignoceric-acid-TB (rxn13475; gapfilling)
2 NADPH + 3 H+ + D-methylmalonyl-CoA + tri-methyl-lignoceric-acid-TB => H2O + 2 NADP + CoA + CO2 + tetra-methyl hexacosanoate (rxn13476; gapfilling)
S-Adenosyl-L-methionine + 19-keto-cis-41-C57oyl-ACP <=> S-Adenosyl-homocysteine + H+ + keto-meroacid-2-ACP (rxn13479; gapfilling)
S-Adenosyl-L-methionine + cis-41-C58oyl-ACP <=> S-Adenosyl-homocysteine + H+ + methoxy-meroacyl-ACP-2 (rxn13480; gapfilling)
H2O + S-Adenosyl-L-methionine + cis-19-cis-39-C56oyl-ACP <=> S-Adenosyl-homocysteine + H+ + cis-39-C57oyl-ACP (rxn13481; gapfilling)
H2O + S-Adenosyl-L-methionine + cis-19-cis-41-C56oyl-ACP <=> S-Adenosyl-homocysteine + H+ + cis-41-C57oyl-ACP (rxn13482; gapfilling)
NAD + cis-39-C57oyl-ACP <=> NADH + H+ + keto-meroacid-3-ACP (rxn13483; gapfilling)
NAD + cis-41-C57oyl-ACP <=> NADH + H+ + 19-keto-cis-41-C57oyl-ACP (rxn13484; gapfilling)
H2O + S-Adenosyl-L-methionine + cis-19-cis-39-C58oyl-ACP <=> S-Adenosyl-homocysteine + H+ + cis-39-C59oyl-ACP (rxn13485; gapfilling)
NAD + cis-39-C59oyl-ACP <=> NADH + H+ + 19-keto-cis-39-C59oyl-ACP (rxn13486; gapfilling)
ATP + 2 NADP + 3 O2 + 2 L-Lysine + L-Serine + SALC + (R)-3-Hydroxybutanoate + Octanoyl-CoA => 5 H2O + 2 NADPH + ADP + Phosphate + CoA + CO2 + 4 H+ + carboxymycobactin-T--R8-carbon--final-carbon-is-carboxyl-group (rxn13487; gapfilling)
Methyl-Citrate <=> H2O + Methyl-isoaconitate (rxn13488; gapfilling)
H2O + Oxaloacetate + Propionyl-CoA => CoA + H+ + Methyl-Citrate (rxn13489; gapfilling)
H2O + S-Adenosyl-L-methionine + cis-19-cis-37-C56oyl-ACP <=> S-Adenosyl-homocysteine + H+ + cis-37-C57oyl-ACP (rxn13490; gapfilling)
S-Adenosyl-L-methionine + cis-37-C57oyl-ACP <=> S-Adenosyl-homocysteine + H+ + cis-37-C58oyl-ACP (rxn13491; gapfilling)
S-Adenosyl-L-methionine + cis-41-C57oyl-ACP <=> S-Adenosyl-homocysteine + H+ + cis-41-C58oyl-ACP (rxn13492; gapfilling)
S-Adenosyl-L-methionine + cis-39-C57oyl-ACP <=> S-Adenosyl-homocysteine + H+ + cis-39-C58oyl-ACP (rxn13493; gapfilling)
H2O + S-Adenosyl-L-methionine + cis-19-cis-37-C58oyl-ACP <=> S-Adenosyl-homocysteine + H+ + cis-37-C59oyl-ACP (rxn13494; gapfilling)
S-Adenosyl-L-methionine + cis-37-C59oyl-ACP <=> S-Adenosyl-homocysteine + H+ + cis-37-C60oyl-ACP (rxn13495; gapfilling)
NAD + CoA + R-Methylmalonate-semialdehyde <=> NADH + CO2 + Propionyl-CoA (rxn13496; gapfilling)
H2O + phosphatidyl-1D-myo-inositol-C160 <=> H+ + Inositol 1-phosphate + 1,2-Diacyl-sn-glycerol dihexadecanoyl (rxn13518; gapfilling)
H+ + alpha-meroacyl-1-mycolate + Polyprenyl-mannose <=> H2O + alpha-meroacyl-1-mycolate-ppm (rxn13520; gapfilling)
H+ + keto-meroacid-3-mycolate + Polyprenyl-mannose <=> H2O + keto-meroacid-3-mycolate-ppm (rxn13521; gapfilling)
H+ + alpha-meroacyl-3-mycolate + Polyprenyl-mannose <=> H2O + alpha-meroacyl-3-mycolate-ppm (rxn13522; gapfilling)
H+ + cis-cyclopropane-methoxy-meroacid-1-mycolate + Polyprenyl-mannose <=> H2O + cis-cyclopropane-methoxy-meroacid-1-mycolate-ppm (rxn13523; gapfilling)
H+ + Polyprenyl-mannose + trans-cyclopropane-methoxy-meroacid-1-mycolate <=> H2O + trans-cyclopropane-methoxy-meroacid-1-mycolate-ppm (rxn13524; gapfilling)
H+ + methoxy-meroacid-2-mycolate + Polyprenyl-mannose <=> H2O + methoxy-meroacid-2-mycolate-ppm (rxn13525; gapfilling)
H+ + methoxy-meroacid-3-mycolate + Polyprenyl-mannose <=> H2O + methoxy-meroacid-3-mycolate-ppm (rxn13526; gapfilling)
H+ + cis-cyclopropane-keto-meroacid-1-mycolate + Polyprenyl-mannose <=> H2O + cis-cyclopropane-keto-meroacid-1-mycolate-ppm (rxn13527; gapfilling)
H+ + Polyprenyl-mannose + trans-cyclopropane-keto-meroacid-1-mycolate <=> H2O + trans-cyclopropane-keto-meroacid-1-mycolate-ppm (rxn13528; gapfilling)
H+ + keto-meroacid-2-mycolate + Polyprenyl-mannose <=> H2O + keto-meroacid-2-mycolate-ppm (rxn13529; gapfilling)
alpha1-trehalose-monomyclolate + cis-methoxy1-trehalose-monomyclolate <=> TRHL + trehalose-dimycolate--alpha-mycolate--methoxymycolate-tdm1 (rxn13533; gapfilling)
alpha1-trehalose-monomyclolate + trans-methoxy-1-trehalose-monomyclolate <=> TRHL + trehalose-dimycolate--alpha-mycolate--methoxymycolate-tdm2 (rxn13534; gapfilling)
alpha1-trehalose-monomyclolate + cis-keto1-trehalose-monomyclolate <=> TRHL + trehalose-dimycolate--alpha-mycolate--ketomycolate-tdm3 (rxn13535; gapfilling)
alpha1-trehalose-monomyclolate + trans-keto-1-trehalose-monomyclolate <=> TRHL + trehalose-dimycolate--alpha-mycolate--methoxymycolate-tdm4 (rxn13536; gapfilling)
TRHL + trehalose-dimycolate--alpha-mycolate--methoxymycolate-tdm1 + trehalose-dimycolate--alpha-mycolate--methoxymycolate-tdm2 <=> 2 H2O + tetramycolyl-hexaarabinoside--tdm1--tdm2-tre---Mtb (rxn13537; gapfilling)
TRHL + trehalose-dimycolate--alpha-mycolate--methoxymycolate-tdm1 + trehalose-dimycolate--alpha-mycolate--ketomycolate-tdm3 <=> 2 H2O + tetramycolyl-hexaarabinoside--tdm1--tdm3--tre---Mtb (rxn13538; gapfilling)
TRHL + trehalose-dimycolate--alpha-mycolate--methoxymycolate-tdm1 + trehalose-dimycolate--alpha-mycolate--methoxymycolate-tdm4 <=> 2 H2O + tetramycolyl-hexaarabinoside--tdm1--tdm4--tre---Mtb (rxn13539; gapfilling)
TRHL + trehalose-dimycolate--alpha-mycolate--methoxymycolate-tdm2 + trehalose-dimycolate--alpha-mycolate--ketomycolate-tdm3 <=> 2 H2O + tetramycolyl-hexaarabinoside--tdm2--tdm3--tre---Mtb (rxn13540; gapfilling)
TRHL + trehalose-dimycolate--alpha-mycolate--methoxymycolate-tdm2 + trehalose-dimycolate--alpha-mycolate--methoxymycolate-tdm4 <=> 2 H2O + tetramycolyl-hexaarabinoside--tdm2--tdm4--tre---Mtb (rxn13541; gapfilling)
TRHL + trehalose-dimycolate--alpha-mycolate--ketomycolate-tdm3 + trehalose-dimycolate--alpha-mycolate--methoxymycolate-tdm4 <=> 2 H2O + tetramycolyl-hexaarabinoside--tdm3--tdm4--tre---Mtb (rxn13542; gapfilling)
H2O + alpha1-trehalose-monomyclolate-phosphate => Phosphate + H+ + alpha1-trehalose-monomyclolate (rxn13549; gapfilling)
H2O + cis-methoxy1-trehalose-monomyclolate-phosphate => Phosphate + H+ + cis-methoxy1-trehalose-monomyclolate (rxn13550; gapfilling)
H2O + trans-methoxy-1-trehalose-monomyclolate-phosphate => Phosphate + H+ + trans-methoxy-1-trehalose-monomyclolate (rxn13551; gapfilling)
H2O + cis-keto1-trehalose-monomyclolate-phosphate => Phosphate + H+ + cis-keto1-trehalose-monomyclolate (rxn13552; gapfilling)
H2O + trans-keto-1-trehalose-monomyclolate-phosphate => Phosphate + H+ + trans-keto-1-trehalose-monomyclolate (rxn13553; gapfilling)
H+ + Trehalose 6-phosphate + alpha-meroacyl-1-mycolate-ppm <=> alpha1-trehalose-monomyclolate-phosphate + Polyprenyl-mannose (rxn13554; gapfilling)
H+ + Trehalose 6-phosphate + cis-cyclopropane-methoxy-meroacid-1-mycolate-ppm <=> cis-methoxy1-trehalose-monomyclolate-phosphate + Polyprenyl-mannose (rxn13555; gapfilling)
H+ + Trehalose 6-phosphate + trans-cyclopropane-methoxy-meroacid-1-mycolate-ppm <=> Polyprenyl-mannose + trans-methoxy-1-trehalose-monomyclolate-phosphate (rxn13556; gapfilling)
H+ + Trehalose 6-phosphate + cis-cyclopropane-keto-meroacid-1-mycolate-ppm <=> cis-keto1-trehalose-monomyclolate-phosphate + Polyprenyl-mannose (rxn13557; gapfilling)
H+ + Trehalose 6-phosphate + trans-cyclopropane-keto-meroacid-1-mycolate-ppm <=> Polyprenyl-mannose + trans-keto-1-trehalose-monomyclolate-phosphate (rxn13558; gapfilling)
2 H+ + Nitrite + 3 Ubiquinol-8 <=> 2 H2O + NH3 + 3 Ubiquinone-8 (rxn13647; gapfilling)
2 H+ + Nitrite + 3 Menaquinol 8 <=> 2 H2O + NH3 + 3 Menaquinone 8 (rxn13648; gapfilling)
H2O + 5'-Deoxyadenosine <=> Adenine + 5-Deoxy-D-ribose (rxn13649; gapfilling)
S-Adenosyl-L-methionine + 2dmmq7 <=> S-Adenosyl-homocysteine + H+ + Menaquinone 7 (rxn13661; gapfilling)
S-Adenosyl-L-methionine + Menaquinone 7 <=> S-Adenosyl-homocysteine + H+ + methylmenaquinone 7 (rxn13662; gapfilling)
6 NADPH + 6 H+ + 3 Malonyl-acyl-carrierprotein- + Iso-C7:0 ACP => 3 H2O + 6 NADP + 3 CO2 + 3 ACP + Iso-C13:0 ACP (rxn13666; gapfilling)
8 NADPH + 8 H+ + 4 Malonyl-acyl-carrierprotein- + Iso-C6:0 ACP => 4 H2O + 8 NADP + 4 CO2 + 4 ACP + Iso-C14:0 ACP (rxn13667; gapfilling)
8 NADPH + 8 H+ + 4 Malonyl-acyl-carrierprotein- + Iso-C7:0 ACP => 4 H2O + 8 NADP + 4 CO2 + 4 ACP + iso-C15:0 ACP (rxn13668; gapfilling)
10 NADPH + 10 H+ + 5 Malonyl-acyl-carrierprotein- + Fatty Acid (n-C5:0 ACP) => 5 H2O + 10 NADP + 5 CO2 + 5 ACP + pentadecanoyl-ACP (n-C15:0ACP) (rxn13669; gapfilling)
10 NADPH + 10 H+ + 5 Malonyl-acyl-carrierprotein- + Iso-C6:0 ACP => 5 H2O + 10 NADP + 5 CO2 + 5 ACP + Iso-C16:0 ACP (rxn13671; gapfilling)
10 NADPH + 10 H+ + 5 Malonyl-acyl-carrierprotein- + Iso-C7:0 ACP => 5 H2O + 10 NADP + 5 CO2 + 5 ACP + Iso-C17:0 ACP (rxn13672; gapfilling)
12 NADPH + 12 H+ + 6 Malonyl-acyl-carrierprotein- + Fatty Acid (n-C5:0 ACP) => 6 H2O + 12 NADP + 6 CO2 + 6 ACP + heptadecanoyl-ACP (n-C17:0ACP) (rxn13673; gapfilling)
S-Dihydroorotate + Menaquinone 7 <=> Orotate + mql7 (rxn13690; gapfilling)
S-Dihydroorotate + methylmenaquinone 7 <=> Orotate + methymenaquinol 7 (rxn13691; gapfilling)
Dodecanoyl-ACP + Kdo8N-lipid IV(A) => ACP + Kdo8N-lipid IV(A) with laurate (rxn13695; gapfilling)
Myristoyl-ACP + Kdo8N-lipid IV(A) with laurate => ACP + Kdo8N-lipid (A) (rxn13696; gapfilling)
Glycerol-3-phosphate + methylmenaquinone 7 <=> Glycerone-phosphate + methymenaquinol 7 (rxn13709; gapfilling)
Butyryl-CoA + 4-Hydroxybutanoate <=> Butyrate + 4-Hydroxybutyryl-CoA (rxn13713; gapfilling)
D-Lactate + Menaquinone 7 <=> Pyruvate + mql7 (rxn13717; gapfilling)
D-Lactate + methylmenaquinone 7 <=> Pyruvate + methymenaquinol 7 (rxn13718; gapfilling)
L-Lactate + Menaquinone 7 <=> Pyruvate + mql7 (rxn13719; gapfilling)
L-Lactate + methylmenaquinone 7 <=> Pyruvate + methymenaquinol 7 (rxn13720; gapfilling)
NADH + H+ + methylmenaquinone 7 <=> NAD + methymenaquinol 7 (rxn13728; gapfilling)
H+ + Riboflavin <=> Dimethylbenzimidazole + Unknown Product (rxn13731; gapfilling)
L-Proline + Ubiquinone-8 => H+ + 1-Pyrroline-5-carboxylate + Ubiquinol-8 (rxn13741; conditional)
  requires: Proline dehydrogenase (EC 1.5.5.2)
L-Aspartate + Menaquinone 7 <=> H+ + Iminoaspartate + mql7 (rxn13760; gapfilling)
L-Aspartate + methylmenaquinone 7 <=> H+ + Iminoaspartate + methymenaquinol 7 (rxn13761; gapfilling)
DMAP => Phosphate + Isoprene (rxn13774; gapfilling)
Formate + Oxidizedferredoxin => CO2 + H+ + Reducedferredoxin (rxn13775; gapfilling)
H2O + O2 + 1,3-Propanediamine => NH3 + H2O2 + H+ + 3-aminopropanaldehyde (rxn13786; gapfilling)
H2O + NAD + 3-aminopropanaldehyde <=> NADH + H+ + beta-Alanine (rxn13795; gapfilling)
Pyridoxal phosphate + L-Glutamate <=> 2-Oxoglutarate + Pyridoxamine phosphate (rxn13803; gapfilling)
Acetyl-ACP + Epimerized Alginate Dimer => ACP + Acetylated Alginate (rxn13806; gapfilling)
3 (2,3-Dihydroxybenzoyl)adenylate + 3 (L-Seryl)adenylate <=> 6 AMP + 9 H+ + Enterobactin (rxn13827; conditional)
  requires: 4'-phosphopantetheinyl transferase entD (EC 2.7.8.-) AND 4'-phosphopantetheinyl transferase (EC 2.7.8.-) [enterobactin] siderophore
Undecaprenylphosphate + UDP-N-acetyl fucosamine <=> UMP + Fuc2NAc-PP-Undecaprenyl (rxn13833; gapfilling)
NAD + Palmitoyl-ACP <=> NADH + H+ + Hexadecenoyl-ACP (rxn13838; gapfilling)
R-3-hydroxypalmitoyl-acyl-carrierprotein- <=> H2O + Hexadecenoyl-ACP (rxn13840; gapfilling)
H+ + Anthranilate + 3-oxodecanoyl-acp => H2O + CO2 + ACP + 2-heptyl-4-quinolone (rxn13841; gapfilling)
HMA <=> H2O + Tetradecenoyl-ACP (rxn13846; gapfilling)
Acetyl-CoA + Glycine + H2 => CoA + L-Threonine (rxn13847; gapfilling)
NADH + 2 H+ + Tetradecenoyl-ACP <=> NAD + Myristoyl-ACP (rxn13850; gapfilling)
2 Dodecanoyl-ACP + Pseudomonas aeruginosa Lipid A precursor => 2 ACP + Pseudomonas aeruginosa Lipid A (rxn13873; gapfilling)
ribose-5-phosphate <=> Formate + H+ + 3-4-dihydroxy-2-butanone4-phosphate (rxn13905; gapfilling)
H2O + FAD + H+ + Spermidine <=> 4-Aminobutanal + 1,3-Propanediamine + FADH2 (rxn13906; gapfilling)
Acetyl-ACP + UDP-N-acetyl-D-mannosamine (2NAc3N) acid => ACP + UDP-N-acetyl-D-manosamine (2NAc3NAc) acid (rxn13913; gapfilling)
O2 + FADH2 + 2-heptyl-4-quinolone => H2O + FAD + H+ + 2-heptyl-3-hydroxy-4-quinolone (rxn13925; gapfilling)
Isopentenyldiphosphate + ditrans,hexacis-Nonaprenyl diphosphate => PPi + 3 H+ + all trans Decaprenyl diphosphate (rxn13957; conditional)
  requires: Undecaprenyl diphosphate synthase (EC 2.5.1.31)
2 NADPH + 2 O2 + 2 H+ + L-Tyrosine => 3 H2O + 2 NADP + CO2 + (Z)-4-Hydroxyphenylacetaldehyde-oxime (rxn13966; conditional)
UDP-glucose + 2-Coumarate <=> UDP + beta-D-Glucosyl-2-coumarate (rxn13978; gapfilling)
ATP + N-Acetyl-D-glucosamine => ADP + H+ + N-Acetyl-D-glucosamine1-phosphate (rxn13990; conditional)
Isopentenyldiphosphate + ditrans,pentacis-Octaprenyl diphosphate => PPi + H+ + ditrans,hexacis-Nonaprenyl diphosphate (rxn14011; conditional)
  requires: Undecaprenyl diphosphate synthase (EC 2.5.1.31)
Glycerol-3-phosphate + Q <=> Glycerone-phosphate + QH2 (rxn14017; conditional)
2 NADP + Aniline + p-Amino-N,N-dimethylaniline <=> 2 NADPH + 2 H+ + Methyl yellow (rxn14023; conditional)
  requires: Azoreductase (EC 1.7.1.6) OR Azoreductase
H2O + ADP-D-ribosyl-[dinitrogen reductase] <=> ADPribose + [Dinitrogen reductase] (rxn14034; conditional)
Isopentenyldiphosphate + ditrans,tetracis-Heptaprenyl diphosphate => PPi + H+ + ditrans,pentacis-Octaprenyl diphosphate (rxn14040; conditional)
  requires: Undecaprenyl diphosphate synthase (EC 2.5.1.31)
NADPH + O2 + H+ + 7alpha-Hydroxycholest-4-en-3-one => H2O + NADP + 4-Cholesten-7alpha,12alpha-diol-3-one (rxn14052; gapfilling)
NADP + L-Sorbosonate <=> NADPH + H+ + 2,5-diketo-D-gluconate (rxn14063; gapfilling)
O2 + 2 o-Aminophenol => 2 H2O + 2 1,2-Benzoquinone monoimine (rxn14084; conditional)
H+ + Malonate + Acetyl-ACP <=> Acetate + Malonyl-acyl-carrierprotein- (rxn14087; conditional)
DMAPP + Leachianone G => PPi + H+ + Sophoraflavanone G (rxn14090; conditional)
ADP + Sucrose <=> D-Fructose + ADPglucose (rxn14104; conditional)
dTDP-4-oxo-2,6-dideoxy-D-glucose <=> dTDP-4-oxo-2,6-dideoxy-L-mannose (rxn14112; conditional)
FAD + H+ + GLCN <=> FADH2 + 2-Keto-D-gluconic acid (rxn14117; gapfilling)
Acetyl-CoA + Aniline => CoA + Acetanilide (rxn14131; gapfilling)
H2O + cdiGMP <=> H+ + 5'-Phosphoguanylyl(3'->5')guanosine (rxn14146; conditional)
  requires: c-di-GMP phosphodiesterase (EC 3.1.4.52) => PdeL OR c-di-GMP phosphodiesterase (EC 3.1.4.52) => PdeC OR c-di-GMP phosphodiesterase (EC 3.1.4.52) => PdeI OR c-di-GMP phosphodiesterase (EC 3.1.4.52) => PdeH OR c-di-GMP phosphodiesterase (EC 3.1.4.52) => PdeA OR c-di-GMP phosphodiesterase (EC 3.1.4.52) => PdeD OR c-di-GMP phosphodiesterase (EC 3.1.4.52) => biofilm repressor MbaM OR c-di-GMP phosphodiesterase (EC 3.1.4.52) => PdeK OR c-di-GMP phosphodiesterase (EC 3.1.4.52) => Heme-regulated, oxygen sensor PdeO OR c-di-GMP phosphodiesterase (EC 3.1.4.52) => PdeR
NADP + L-Idonate <=> NADPH + H+ + L-Sorbosonate (rxn14148; gapfilling)
NADPH + 2 Oxidizedferredoxin => NADP + H+ + 2 Reducedferredoxin (rxn14159; conditional)
  requires: Ferredoxin--NADP(+) reductase (EC 1.18.1.2) OR Ferredoxin / Ferredoxin--NADP(+) reductase, actinobacterial (eukaryote-like) type (EC 1.18.1.2)
NADP + GLCN <=> NADPH + H+ + 2-Keto-D-gluconic acid (rxn14160; gapfilling)
H2O + 2-Aminobut-2-enoate <=> NH3 + 2-Oxobutyrate (rxn14167; conditional)
H2O + Nitrite + 2 Cytochrome c3+ <=> 2 H+ + 2 Cytochrome c2+ + Nitrate (rxn14173; conditional)
O2 + 2 Nitrite => 2 Nitrate (rxn14184; gapfilling)